adiA
Escherichia coli K-12 MG1655, RegulonDB 14.5

Location: 4338254-4340521, reverse strand
Promoter sequences: the transcription start is the capital letter

Genes in order:
1. adiA (b4117): arginine decarboxylase, degradative

Transcription units:
- adiA, from promoter adiAp (sigma70), start -35 from adiA, sequence ttcaaaaatgtttgtttttcacgcgctttacagcccgaaaaggccggaagatacttgcccGcaacgaagattccttcataa; activated by IHF, AdiY; repressed by H-NS; ends at a mapped terminator. Weak evidence, PMID 8383109.
